MNXR172166: alcohol dehydrogenase (nicotinoprotein)

Reaction: Unknown (MNXM1104963) + 4-(hydroxylamino)-N,N-dimethylaniline (MNXM2616) = N,N-dimethyl-4-nitrosoaniline (MNXM2697) + compound 0050421 (MNXM819686)
Not balanced or not checked.
Compounds:
- Unknown (MNXM1104963; sabiorkM:7)
- 4-(hydroxylamino)-N,N-dimethylaniline (MNXM2616; chebi:59991), C8H12N2O, charge 0, SMILES CN(C)C1=CC=C(NO)C=C1
- N,N-dimethyl-4-nitrosoaniline (MNXM2697; chebi:59990), C8H10N2O, charge 0, SMILES CN(C)C1=CC=C(N=O)C=C1
- compound 0050421 (MNXM819686; envipathM:650babc9-9d68-4b73-9332-11972ca26f7b/compound/217add69-ac6c-49fd-af7c-d505d8524582), C5H12O2, charge 0, SMILES CCCC(O)CO
EC numbers: 1.1.99.36 (alcohol dehydrogenase (nicotinoprotein))

The same reaction in each source database:
- SABIO-RK 14276: N,N-Dimethyl-4-nitrosoaniline + 1,2-Pentanediol = Unknown + 4-(Hydroxylamino)-N,N-dimethylaniline
